Relations of Homo sapiens LINC01077 in Comparative Toxicogenomics Database, through Pathway Commons

LINC01077 is affected by S-(1,2-dichlorovinyl)-L-cysteine [PMID 35811015].